MNXR122569: propionyl-coA synthase

Reaction: diphosphate + propanoyl-CoA + NADP(+) + AMP + H2O = H(+) + ATP + CoA + NADPH + 3-hydroxypropanoate
Mass and charge balanced.
Compounds:
- diphosphate (MNXM11; chebi:33019), HO7P2, charge -3, SMILES [H]OP(=O)([O-])OP(=O)([O-])[O-]
- propanoyl-CoA (MNXM1364266; chebi:57392), C24H36N7O17P3S, charge -4, SMILES CCC(=O)SCCNC(=O)CCNC(=O)[C@H](O)C(C)(C)COP(=O)([O-])OP(=O)([O-])OC[C@H]1O[C@@H](N2C=NC3=C2N=CN=C3N)[C@H](O)[C@@H]1OP(=O)([O-])[O-]
- NADP(+) (MNXM5; chebi:58349), C21H25N7O17P3, charge -3, SMILES NC(=O)C1=CC=C[N+]([C@@H]2O[C@H](COP(=O)([O-])OP(=O)([O-])OC[C@H]3O[C@@H](N4C=NC5=C4N=CN=C5N)[C@H](OP(=O)([O-])[O-])[C@@H]3O)[C@@H](O)[C@H]2O)=C1
- AMP (MNXM728294; chebi:456215), C10H12N5O7P, charge -2, SMILES NC1=NC=NC2=C1N=CN2[C@@H]1O[C@H](COP(=O)([O-])[O-])[C@@H](O)[C@H]1O
- H2O (WATER; mnx:WATER), H2O, charge 0, SMILES [H]O[H]
- H(+) (MNXM1; mnx:PROTON), H, charge 1, SMILES [H+]
- ATP (MNXM3; chebi:30616), C10H12N5O13P3, charge -4, SMILES NC1=NC=NC2=C1N=CN2[C@@H]1O[C@H](COP(=O)([O-])OP(=O)([O-])OP(=O)([O-])[O-])[C@@H](O)[C@H]1O
- CoA (MNXM727276; chebi:57287), C21H32N7O16P3S, charge -4, SMILES CC(C)(COP(=O)([O-])OP(=O)([O-])OC[C@H]1O[C@@H](N2C=NC3=C2N=CN=C3N)[C@H](O)[C@@H]1OP(=O)([O-])[O-])[C@@H](O)C(=O)NCCC(=O)NCCS
- NADPH (MNXM738702; chebi:57783), C21H26N7O17P3, charge -4, SMILES NC(=O)C1=CN([C@@H]2O[C@H](COP(=O)([O-])OP(=O)([O-])OC[C@H]3O[C@@H](N4C=NC5=C4N=CN=C5N)[C@H](OP(=O)([O-])[O-])[C@@H]3O)[C@@H](O)[C@H]2O)C=CC1
- 3-hydroxypropanoate (MNXM872; chebi:16510), C3H5O3, charge -1, SMILES O=C([O-])CCO

The same reaction in each source database:
- MetaCyc RXN-8968 (propionyl-coA synthase): H+ + 3-hydroxypropanoate + ATP + coenzyme A + NADPH => propanoyl-CoA + AMP + diphosphate + H2O + NADP+
- ModelSEED rxn25273 (propionyl-coA synthase; RXN-8968.c): ATP + NADPH + CoA + Hydracrylic acid = H2O + NADP + PPi + AMP + Propionyl-CoA
